A pathway curated in 7 organisms.

Members:
- Bifunctional heparan sulfate N-deacetylase/N-sulfotransferase 1 (EC 3.5.1.-, 2.8.2.8), 4 proteins: N-acetyl-alpha-D-glucosaminyl-[heparan sulfate](n) + H2O = alpha-D-glucosaminyl-[heparan sulfate](n) + acetate; alpha-D-glucosaminyl-[heparan sulfate](n) + 3'-phosphoadenylyl sulfate = N-sulfo-alpha-D-glucosaminyl-[heparan sulfate](n) + adenosine 3',5'-bisphosphate + 2 H(+)
- D-glucuronyl C5-epimerase (EC 5.1.3.17), 3 proteins: [heparosan-N-sulfate](n) = [heparan-N-sulfate](n)
- Bifunctional heparan sulfate N-deacetylase/N-sulfotransferase 2 (EC 3.5.1.-, 2.8.2.8), 3 proteins: alpha-D-glucosaminyl-[heparan sulfate](n) + 3'-phosphoadenylyl sulfate = N-sulfo-alpha-D-glucosaminyl-[heparan sulfate](n) + adenosine 3',5'-bisphosphate + 2 H(+); N-acetyl-alpha-D-glucosaminyl-[heparan sulfate](n) + H2O = alpha-D-glucosaminyl-[heparan sulfate](n) + acetate
- N-heparan sulfate sulfotransferase 4 (EC 2.8.2.8), 2 proteins: alpha-D-glucosaminyl-[heparan sulfate](n) + 3'-phosphoadenylyl sulfate = N-sulfo-alpha-D-glucosaminyl-[heparan sulfate](n) + adenosine 3',5'-bisphosphate + 2 H(+)
- D-glucuronyl C5-epimerase B (EC 5.1.3.17), 1 protein: [heparosan-N-sulfate](n) = [heparan-N-sulfate](n)
- Bifunctional heparan sulfate N-deacetylase/N-sulfotransferase 3 (EC 3.-.-.-, 2.8.2.8), 1 protein: alpha-D-glucosaminyl-[heparan sulfate](n) + 3'-phosphoadenylyl sulfate = N-sulfo-alpha-D-glucosaminyl-[heparan sulfate](n) + adenosine 3',5'-bisphosphate + 2 H(+)
- Bifunctional heparan sulfate N-deacetylase/N-sulfotransferase 3 (EC 2.8.2.8, 3.-.-.-, 2.8.2.-), 1 protein: alpha-D-glucosaminyl-[heparan sulfate](n) + 3'-phosphoadenylyl sulfate = N-sulfo-alpha-D-glucosaminyl-[heparan sulfate](n) + adenosine 3',5'-bisphosphate + 2 H(+)

Pathway: heparin biosynthesis (glycan metabolism).
